Activation of the kinase activity of EIF2AK4/GCN2 in response to ribosome stalling leads to monoubiquitination of RPS2/us5 and RPS3/us3, followed by activation of RIOK3 and degradation of the 40S ribosome (Human)
GO-CAM causal activity model. Organism: Homo sapiens.

Activities:
1. stalled ribosome sensor activity, enabled by GCN1 [direct assay: PMID 36638793]
   occurs in: cytosolic ribosome [PMID 36638793]
   part of: rescue of stalled cytosolic ribosome [PMID 36638793]
   directly positively regulates (+) step 2 (EIF2AK4 eukaryotic translation initiation factor 2alpha kinase activity) [direct assay: PMID 36638793]
2. eukaryotic translation initiation factor 2alpha kinase activity, enabled by EIF2AK4 [direct assay: PMID 25329545]
   input: EIF2S1 [PMID 25329545]
   occurs in: cytosol [GO_REF:0000033]
   part of: GCN2-mediated signaling [PMID 25329545]
   directly negatively regulates (-) step 6 (EIF2S1 cap-dependent translation initiation factor activity)
   directly positively regulates (+) step 3 (EIF2S1 IRES-mediated translation initiation factor activity) [direct assay: PMID 25329545]
3. IRES-mediated translation initiation factor activity, enabled by EIF2S1 [direct assay: PMID 16289705]
   occurs in: cytosol [GO_REF:0000024]
   part of: translational initiation [PMID 16289705]
   indirectly positively regulates (+) step 4 (RNF10 ubiquitin protein ligase activity) [direct assay: PMID 40022732]
4. ubiquitin protein ligase activity, enabled by RNF10 [direct assay: PMID 34348161]
   input: RPS3 [PMID 34348161]; RPS2 [PMID 34348161]
   occurs in: cytosolic ribosome [PMID 34348161]
   part of: protein monoubiquitination (part of ribosome-associated ubiquitin-dependent protein catabolic process (part of nonfunctional rRNA decay)) [PMID 34348161]
   provides input for step 5 (RIOK3 protein serine/threonine kinase activity) [direct assay: PMID 34348161]
5. protein serine/threonine kinase activity, enabled by RIOK3 [direct assay: PMID 39947182, PMID 39947183]
   occurs in: cytosolic ribosome [PMID 39947183]
   part of: ribosome-associated ubiquitin-dependent protein catabolic process (part of nonfunctional rRNA decay) [PMID 39947182, PMID 39947183]
6. cap-dependent translation initiation factor activity, enabled by EIF2S1 [direct assay: PMID 16289705]
   occurs in: cytosol [GO_REF:0000024]
   part of: translational initiation [PMID 16289705]

Gene products: EIF2AK4, EIF2S1, GCN1, RIOK3, RNF10, RPS2, RPS3